Regulon: CcpN regulon
Organism: Lactobacillus sakei subsp. sakei 23K
Source: RegPrecise 3
Regulator type: Transcription factor
Regulation mode: repressor
Size: 3 genes in 2 operons
Method: comparative genomics reconstruction; positions are relative to the first gene's start codon
Biological process: Gluconeogenesis
Regulator family: CcpN
Regulator locus tag: LSA1142
Regulog: CcpN - Lactobacillaceae

Regulated operons:
Operon ccpN-yqfL
  Site: ATATAGTGTGTCACATTACAA at -138 (score 5.4)
  ccpN (LSA1142): Gluconeogenesis transcriptional regulator CcpN, CcpN family
  yqfL (LSA1143): Predicted phosphotransferase
Operon ppdK
  Site: TTGTAATGTGACACACTATAT at -55 (score 5.4)
  ppdK (LSA1141): Pyruvate phosphate dikinase (EC 2.7.9.1)
